Repin1: innate immunity interactions
Curated in InnateDB. Organism: Mus musculus.

- Egr2 interacts with Repin1 (physical association; Repin1 dna). chromatin immunoprecipitation assay, CD4-positive helper T cell, lymphoid tissue, PMID 23548837